CDT1: pathway-derived functional interactions
Reactome functional interaction network. Organism: Homo sapiens.

- CDT1 is acted on by [catalysis] ANAPC1, ANAPC10, ANAPC11, ANAPC15, ANAPC16, ANAPC2, ANAPC4, ANAPC5, ANAPC7, CDC16, CDC23, CDC26, CDC27, CDK2, FZR1, UBE2C, UBE2D1, UBE2E1, UBE2S.
- CDT1 is acted on by [expression control] E2F1.
- CDT1 is functionally linked, without direction, to [predicted, same complex, shared input] CCNE1.
- CDT1 is functionally linked, without direction, to [same complex, shared input] CDC6, CDK4, GMNN, KIT-LIGAND, MCM10, MCM2, MCM3, MCM4, MCM5, MCM6, MCM7, ORC1, ORC2, ORC3, ORC4, ORC4L, ORC5, ORC5L, ORC6.
- CDT1 is functionally linked, without direction, to [same complex] MCM8.
- CDT1 is functionally linked, without direction, to [shared input] RPS27A, UBA52, UBB, UBC.